Polydatin Attenuates OGD/R-Induced Neuronal Injury and Spinal Cord Ischemia/Reperfusion Injury by Protecting Mitochondrial Function via Nrf2/ARE Signaling Pathway
Polydatin Attenuates OGD/R-Induced Neuronal Injury and Spinal Cord Ischemia/Reperfusion Injury by Protecting Mitochondrial Function via Nrf2/ARE Signaling Pathway. Jiheng Zhan, et al. Oxid Med Cell Longev. 2021;2021:6687212. PMC8081604, F9

Mechanistic basis of the neuroprotective action of PD in SCII. PD promotes the nuclear translocation of Nrf2 and activates Nrf2/ARE singling, thereby inducing the ARE-driven genes NQO-1 and HO-1 that attenuate mitochondrial dysfunction. It also restores the Bcl-2/Bax balance and blocks Cyt-c-initiated Caspase cascade, which prevents neuronal damage and apoptosis.

Possible Homo sapiens genes, matched automatically to the figure's text: MAF, KEAP1, BAX, NQO1
Possible Mus musculus genes, matched automatically to the figure's text: Maf, 106821731, Keap1, Bax, Nq1
